4-Hydroxysphing-8E-enine-ceramides (cpd36890) in ModelSEED biochemistry

formula C19H36NO4R, charge 0; SMILES *C(=O)N[C@@H](CO)[C@H](O)[C@H](O)CCC/C=C/CCCCCCCCC

Synonyms: DELTA8-phytoceramide; Delta(8)-phytoceramide; Delta(8)-phytoceramides; N-[(2S,3S,4R)-1,3,4-trihydroxyoctadec-8-en-2-yl]alkanamide; N-acylphytosphing-8-enine; a (4R,8E)-4-hydroxysphingenine ceramide; a trans-4-hydroxysphing-8-enine ceramide; an (8E)-4-hydroxysphing-8-enine ceramide

MetaCyc 4-Hydroxysphing-8E-enine-ceramides; ChEBI 50934

Formed in:
- O2 + 2 H+ + 2 FERROCYTOCHROME-B5 + Phytoceramides <=> 2 H2O + 2 FERRICYTOCHROME-B5 + 4-Hydroxysphing-8E-enine-ceramides (rxn46858)
- O2 + 2 H+ + Ceramide II + Donor-H2 <=> 2 H2O + Sulfur-Acceptors + 4-Hydroxysphing-8E-enine-ceramides (rxn49710)
- O2 + 2 H+ + Ceramide II + 2 Fe(II)-[cytochrome b5] <=> 2 H2O + 4-Hydroxysphing-8E-enine-ceramides + 2 Fe(III)-[cytochrome b5] (rxn52245)
- O2 + 2 H+ + Ceramide II + 2 FERROCYTOCHROME-B5 <=> 2 H2O + 2 FERRICYTOCHROME-B5 + 4-Hydroxysphing-8E-enine-ceramides (rxn59649)